tRNA metabolism in Saccharomyces cerevisiae S288C
Subsystem of yeast-GEM, a genome-scale metabolic model of Saccharomyces cerevisiae S288C, version 9.1.1. It holds 39 reactions and 39 genes.

- ATP + L-arginine + tRNA(Arg) -> AMP + Arg-tRNA(Arg) + diphosphate in the cytoplasm. arginyl-tRNA synthetase (EC 6.1.1.19), encoded by YDR341C.
- ATP + L-arginine + tRNA(Arg) -> AMP + Arg-tRNA(Arg) + diphosphate in the mitochondrion. arginyl-tRNA synthetase (EC 6.1.1.19), encoded by MSR1 [YHR091C].
- ATP + L-asparagine + tRNA(Asn) -> AMP + Asn-tRNA(Asn) + diphosphate in the cytoplasm. Asparaginyl-tRNA synthetase (EC 6.1.1.22), encoded by DED81 [YHR019C]. PMID 9605503.
- ATP + L-asparagine + tRNA(Asn) -> AMP + Asn-tRNA(Asn) + diphosphate in the mitochondrion. asparaginyl-tRNA synthetase, miotchondrial (EC 6.1.1.22), encoded by SLM5 [YCR024C]. PMID 9605503.
- ATP + L-aspartate + tRNA(Asp) -> AMP + Asp-tRNA(Asp) + diphosphate in the cytoplasm. Aspartyl-tRNA synthetase (EC 6.1.1.12), encoded by DPS1 [YLL018C]. PMID 3902099.
- ATP + L-aspartate + tRNA(Asp) -> AMP + Asp-tRNA(Asp) + diphosphate in the mitochondrion. Aspartyl-tRNA synthetase (EC 6.1.1.12), encoded by MSD1 [YPL104W]. PMID 2668951.
- ATP + L-cysteine + tRNA(Cys) -> AMP + Cys-tRNA(Cys) + diphosphate in the cytoplasm. cysteinyl-tRNA synthetase (EC 6.1.1.16), encoded by CRS1 [YNL247W]. PMID 9523015.
- ATP + L-glutamine + tRNA(Gln) -> AMP + diphosphate + Gln-tRNA(Gln) in the cytoplasm. glutaminyl-tRNA synthetase (EC 6.1.1.18), encoded by GLN4 [YOR168W]. PMID 2991203.
- ATP + L-glutamate + tRNA(Glu) -> AMP + diphosphate + Glu-tRNA(Glu) in the cytoplasm. glutamyl-tRNA synthetase (EC 6.1.1.17), encoded by GUS1 [YGL245W].
- ATP + L-histidine + tRNA(His) -> AMP + diphosphate + His-tRNA(His) in the cytoplasm. histidyl-tRNA synthetase (EC 6.1.1.21), encoded by HTS1 [YPR033C]. PMID 1459448.
- ATP + L-histidine + tRNA(His) -> AMP + diphosphate + His-tRNA(His) in the mitochondrion. histidyl-tRNA synthetase (EC 6.1.1.21), encoded by HTS1 [YPR033C]. PMID 1459448.
- ATP + L-isoleucine + tRNA(Ile) -> AMP + diphosphate + Ile-tRNA(Ile) in the cytoplasm. isoleucyl-tRNA synthetase (EC 6.1.1.5), encoded by ILS1 [YBL076C]. PMID 7619074.
- ATP + L-isoleucine + tRNA(Ile) -> AMP + diphosphate + Ile-tRNA(Ile) in the mitochondrion. isoleucyl-tRNA synthetase (EC 6.1.1.5), encoded by ISM1 [YPL040C]. PMID 7607232.
- ATP + L-leucine + tRNA(Leu) -> AMP + diphosphate + Leu-tRNA(Leu) in the cytoplasm. leucyl-tRNA synthetase (EC 6.1.1.4), encoded by CDC60 [YPL160W]. PMID 9742237.
- ATP + L-leucine + tRNA(Leu) -> AMP + diphosphate + Leu-tRNA(Leu) in the mitochondrion. leucyl-tRNA synthetase (EC 6.1.1.4), encoded by NAM2 [YLR382C]. PMID 1990003.
- ATP + L-lysine + tRNA(Lys) -> AMP + diphosphate + Lys-tRNA(Lys) in the cytoplasm. lysyl-tRNA synthetase (EC 6.1.1.6), encoded by KRS1 [YDR037W]. PMID 2903861.
- ATP + L-lysine + tRNA(Lys) -> AMP + diphosphate + Lys-tRNA(Lys) in the mitochondrion. lysyl-tRNA synthetase (EC 6.1.1.6), encoded by MSK1 [YNL073W]. PMID 2016746.
- ATP + L-methionine + tRNA(Met) -> AMP + diphosphate + Met-tRNA(Met) in the cytoplasm. methionyl-tRNA synthetase (EC 6.1.1.10), encoded by MES1 [YGR264C]. PMID 6304034.
- ATP + L-methionine + tRNA(Met) -> AMP + diphosphate + Met-tRNA(Met) in the mitochondrion. methionyl-tRNA synthetase (EC 6.1.1.10), encoded by MSM1 [YGR171C]. PMID 2645139.
- 10-formyl-THF + Met-tRNA(Met) -> fMet-tRNA(fMet) + H+ + THF in the mitochondrion. methionyl-tRNA formyltransferase (EC 2.1.2.9), encoded by FMT1 [YBL013W]. alternative MetaNetX ID MNXR124973 (PR #220)
- ATP + L-phenylalanine + tRNA(Phe) -> AMP + diphosphate + Phe-tRNA(Phe) in the cytoplasm. phenylalanyl-tRNA synthetase (EC 6.1.1.20), encoded by FRS2 [YFL022C] and FRS1 [YLR060W]. PMID 3049607.
- ATP + L-phenylalanine + tRNA(Phe) -> AMP + diphosphate + Phe-tRNA(Phe) in the mitochondrion. phenylalanyl-tRNA synthetase (EC 6.1.1.20), encoded by MSF1 [YPR047W]. PMID 3029120.
- ATP + L-proline + tRNA(Pro) -> AMP + diphosphate + Pro-tRNA(Pro) in the cytoplasm. prolyl-tRNA synthetase (EC 6.1.1.15), encoded by YHR020W. model.S(601,719) curated (PR #222)
- ATP + L-serine + tRNA(Ser) -> AMP + diphosphate + Ser-tRNA(Ser) in the cytoplasm. seryl-tRNA synthetase (EC 6.1.1.11), encoded by SES1 [YDR023W] or DIA4 [YHR011W]. PMID 3031581.
- ATP + L-threonine + tRNA(Thr) -> AMP + diphosphate + Thr-tRNA(Thr) in the cytoplasm. threonyl-tRNA synthetase (EC 6.1.1.3), encoded by THS1 [YIL078W]. PMID 2995918.
- ATP + L-threonine + tRNA(Thr) -> AMP + diphosphate + Thr-tRNA(Thr) in the mitochondrion. threonyl-tRNA synthetase (EC 6.1.1.3), encoded by MST1 [YKL194C]. PMID 2999113.
- ATP + L-tryptophan + tRNA(Trp) -> AMP + diphosphate + Trp-tRNA(Trp) in the cytoplasm. tryptophanyl-tRNA synthetase (EC 6.1.1.2), encoded by WRS1 [YOL097C]. PMID 9046085.
- ATP + L-tryptophan + tRNA(Trp) -> AMP + diphosphate + Trp-tRNA(Trp) in the mitochondrion. tryptophanyl-tRNA synthetase (EC 6.1.1.2), encoded by MSW1 [YDR268W]. PMID 2999114.
- ATP + L-tyrosine + tRNA(Tyr) -> AMP + diphosphate + Tyr-tRNA(Tyr) in the mitochondrion. tyrosyl-tRNA synthetase (EC 6.1.1.1), encoded by MSY1 [YPL097W]. PMID 3315228.
- ATP + L-valine + tRNA(Val) -> AMP + diphosphate + Val-tRNA(Val) in the cytoplasm. valyl-tRNA synthetase (EC 6.1.1.9), encoded by VAS1 [YGR094W]. PMID 3294828.
- ATP + L-valine + tRNA(Val) -> AMP + diphosphate + Val-tRNA(Val) in the mitochondrion. valyl-tRNA synthetase (EC 6.1.1.9), encoded by VAS1 [YGR094W]. PMID 3294828.
- ATP + H2O + L-glutamyl-tRNA(Gln) + L-glutamine -> ADP + H+ + L-glutamate + phosphate + Gln-tRNA(Gln) in the mitochondrion. Glutamyl-tRNA(Gln) amidotransferase subunit B, mitochondrial (Glu-AdT subunit B) (EC 6.3.5.-) (Cytochrome c oxidase assembly factor PET112), encoded by PET112 [YBL080C]. added after new annotation (PR #142) | model.S(606,3523) curated (PR #222)
- ATP + L-glutamate + tRNA(Glu) -> AMP + diphosphate + Glu-tRNA(Glu) in the mitochondrion. glutamyl-tRNA synthetase (EC 6.1.1.17), encoded by MSE1 [YOL033W]. PMID 7607232.
- ATP + L-proline + tRNA(Pro) -> AMP + diphosphate + Pro-tRNA(Pro) in the mitochondrion. L-proline:tRNA(Pro) ligase (AMP-forming) (EC 6.1.1.15), encoded by AIM10 [YER087W]. added after new annotation (PR #142)
- H2O + Glycyl-tRNA(Ala) <-> H+ + L-glycine + tRNA(Ala) in the cytoplasm. D-aminoacyl-tRNA deacylase (DTD) (EC 3.1.1.96) (D-tyrosyl-tRNA(Tyr) deacylase) (Gly-tRNA(Ala) deacylase) (EC 3.1.1.-), encoded by DTD1 [YDL219W]. added after new annotation (PR #142) | model.S(601,3584) curated (PR #222)
- ATP + L-glycine + tRNA(Gly) -> AMP + diphosphate + Gly-tRNA(Gly) in the cytoplasm. glycyl-tRNA synthetase (EC 6.1.1.14), encoded by GRS1 [YBR121C] or GRS2 [YPR081C]. PMID 10874035.
- ATP + L-alanine + tRNA(Ala) -> Ala-tRNA(Ala) + AMP + diphosphate in the cytoplasm. alanyl-tRNA synthetase (EC 6.1.1.7), encoded by ALA1 [YOR335C]. PMID 7761427.
- H2O + D-tyrosyl-tRNA(Tyr) <-> H+ + tRNA(Tyr) + D-tyrosine in the cytoplasm. D-aminoacyl-tRNA deacylase (DTD) (EC 3.1.1.96) (D-tyrosyl-tRNA(Tyr) deacylase) (Gly-tRNA(Ala) deacylase) (EC 3.1.1.-), encoded by DTD1 [YDL219W]. added after new annotation (PR #142)
- ATP + L-tyrosine + tRNA(Tyr) -> AMP + diphosphate + Tyr-tRNA(Tyr) in the cytoplasm. tyrosyl-tRNA synthetase (EC 6.1.1.1), encoded by TYS1 [YGR185C]. PMID 8509419.

Genes: ALA1, YDR341C, MSR1, DED81, SLM5, DPS1, MSD1, CRS1, GLN4, GUS1, MSE1, GRS1, GRS2, HTS1, ILS1, ISM1, CDC60, NAM2, KRS1, MSK1, FMT1, MES1, MSM1, FRS2, FRS1, MSF1, YHR020W, SES1, DIA4, THS1, MST1, WRS1, MSW1, TYS1, MSY1, VAS1, PET112, AIM10, DTD1